UDP-N-acetyl-D-glucosamine + G00021 <=> UDP + G00022
KEGG reaction R05992

Equation:
UDP-N-acetyl-D-glucosamine + G00021 <=> UDP + G00022

Pathways:
* N-Glycan biosynthesis (map00510)
* Metabolic pathways (map01100)

Modules:
* N-glycan biosynthesis, complex type (M00075)

Enzymes:
* alpha-1,6-mannosyl-glycoprotein 4-beta-N-acetylglucosaminyltransferase (EC 2.4.1.201)

Orthologs:
* alpha-1,3-mannosylglycoprotein beta-1,4-N-acetylglucosaminyltransferase C (MGAT4C, K13748): human MGAT4C

Cross-references:
* RHEA: 19948
